thiosulfate reductase electron transport protein
KEGG ortholog K08353
Symbol: phsB

[Reactions catalysed]
* Thiosulfate + Menaquinol <=> Sulfite + Hydrogen sulfide + Menaquinone (R10149)

[Pathways]
* Sulfur metabolism (map00920)
* Metabolic pathways (map01100)
* Microbial metabolism in diverse environments (map01120)

[Functional classification]
* KEGG Orthology (KO) > Brite Hierarchies > Protein families: signaling and cellular processes > Transporters
* Transporters > Other transporters > Transmembrane electron carriers

[Cross-references]
* COG: COG0437
* TC: 5.A.3.5

[References]
* Hinsley AP and Berks BC. Specificity of respiratory pathways involved in the reduction of sulfur compounds by Salmonella enterica. Microbiology 148:3631-8 (2002) doi:10.1099/00221287-148-11-3631
* Heinzinger NK et al. Sequence analysis of the phs operon in Salmonella typhimurium and the contribution of thiosulfate reduction to anaerobic energy metabolism. J Bacteriol 177:2813-20 (1995) PMID:7751291
